(S)-allantoin degradation in Brucella ovis (strain ATCC 25840 / 63/290 / NCTC 10512)

Class: Nitrogen metabolism

Member: Ureidoglycolate lyase, gene allA (BOV_0510), UniProt A5VP72, EC 4.3.2.3
  (S)-ureidoglycolate = urea + glyoxylate [RHEA:11304]
  Cofactors: Ni(2+)
  Evidence for the pathway: by sequence model
